pabpc1a (ZFIN:ZDB-GENE-030131-3238)
GO-CAM causal activity model. Organism: Danio rerio.

Annotated activities:
- pabpc1a acts causally upstream of or within heart development [PMID 19652097]